2,4-dichlorophenoxyacetate degradation (MetaCyc pathway)

2 reactions in ModelSEED biochemistry, ordered through shared intermediates.

1. O2 + 2-Oxoglutarate + 2,4-D => CO2 + Succinate + Glyoxalate + 2,4-Dichlorophenol
  2,4-dichlorophenoxyacetate alpha-ketoglutarate dioxygenase, rxn03719; EC 1.14.11.-
2. NADPH + O2 + H+ + 2,4-Dichlorophenol => H2O + NADP + 3,5-Dichlorocatechol
  2,4-dichlorophenol,NADPH:oxygen oxidoreductase(6-hydroxylating), rxn02807; EC 1.14.13.20

Classes: Chloroaromatic Compound Degradation; Chlorinated Compound Degradation; Aromatic Compound Degradation; Degradation/Utilization/Assimilation